Data on one enzyme class from the literature (BRENDA) (part 1 of 2)
Reaction: guanine34 in tRNA + 7-aminomethyl-7-carbaguanine = 7-aminomethyl-7-carbaguanine34 in tRNA + guanine
Natural substrates and products in Zymomonas mobilis: guanine34 in tRNA + 7-aminomethyl-7-carbaguanine -> 7-aminomethyl-7-carbaguanine34 in tRNA + guanine [Stengl 2007]
Substrates and products in Zymomonas mobilis: guanine34 in tRNA + 7-aminomethyl-7-carbaguanine -> 7-aminomethyl-7-carbaguanine34 in tRNA + guanine [Romier 1996]; guanine34 in tRNA + 7-aminomethyl-7-carbaguanine -> 7-aminomethyl-7-carbaguanine34 in tRNA + guanine (prefers pre-queuine 1 over pre-queuine 0) [Tidten 2007]; pre-queuine 0 + tRNA guanine -> guanine + tRNA pre-queuine 0 [Tidten 2007]; [tRNATyr]7-aminomethyl-7-carbaguanine + guanine -> [tRNATyr]-guanine + 7-aminomethyl-7-carbaguanine [Ritschel 2009a]; [tRNATyr]7-aminomethyl-7-carbaguanine + guanine -> [tRNATyr]-guanine + 7-aminomethyl-7-carbaguanine (TGT active site exhibits a hydrophobic patch formed by Val45 and Leu68, where the phosphate, linking ribose-34 to ribose-35, in bound tRNA is located) [Kohler 2009]; 7-aminomethyl-7-carbaguanine + [tRNA]-guanine -> guanine + [tRNA]-pre Q1 (Tyr106 in the active site is hydrogen bonded in the ligand-free structure) [Ritschel 2009b]; [tRNATyr]7-aminomethyl-7-carbaguanine + guanine -> [tRNATyr]-guanine + 7-aminomethyl-7-carbaguanine (Tgt dimer binds specifically to a single tRNA molecule) [Ritschel 2009c]
Metals and ions in Zymomonas mobilis: Zn2+ (one structural Zn2+ per subunit) [Ritschel 2009c]
Inhibitors (-) in Zymomonas mobilis: 2,6-diaminoquinazolin-4(3H)-one [Meyer 2006, Stengl 2007]; 2-amino-8-methylquinazolin-4(3H)-one [Meyer 2006, Stengl 2007]; 2-aminopteridin-4(3H)-one [Meyer 2006]; 2-aminoquinazolin-4(3H)-one [Meyer 2006, Stengl 2007]; 4-(2-phenylethyl)-1,7-dihydro-8H-imidazo[4,5-g]quinazolin-8-one [Meyer 2006]; 6-amino-3-(2-phenylethyl)-3,7-dihydro-8H-imidazo[4,5-g]quinazolin-8-one [Meyer 2006, Stengl 2007]; 6-amino-3-benzyl-3,7-dihydro-8H-imidazo[4,5-g]quinazolin-8-one [Meyer 2006, Stengl 2007]; 6-amino-4-(2-phenylethyl)-1,7-dihydro-8H-imidazo[4,5-g]quinazolin-8-one [Meyer 2006, Stengl 2007]; 6-amino-4-phenyl-1,7-dihydro-8H-imidazo[4,5-g]quinazolin-8-one [Meyer 2006, Stengl 2007]; 6-amino-4-[2-(4-methylphenyl)ethyl]-1,7-dihydro-8H-imidazo[4,5-g]quinazolin-8-one [Meyer 2006, Stengl 2007]; 6-amino-4-[2-(methoxyphenyl)ethyl]-1,7-dihydro-8H-imidazo[4,5-g]quinazolin-8-one [Meyer 2006]; 6-aminoimidazol[4,5-g]quinazolin-8(7H)-one [Meyer 2006, Stengl 2007]; design, synthesis, and in vitro evaluation of novel tricyclic TGT inhibitors based on the lin-benzoguanine scaffold [Meyer 2006]; 2,3-Dihydroxybenzoic acid [Stengl 2007]; 2,6-diamino-8-(2-phenylethyl)quinazolin-4(3H)-one [Stengl 2007]; 3,5-diaminophthalhydrazide [Stengl 2007]; 3,5-diaminophthalimide [Stengl 2007]; 4-aminophthalhydrazide [Stengl 2007]; 4-aminophthalimide [Stengl 2007]; 5-amino-3-(1H-[1,2,4]triazole-3-yl-sulfanyl)-phthalhydrazide [Stengl 2007]; 5-amino-3-(5-amino-1H-[1,2,4]triazol-3-yl-sulfanyl)-phthalhydrazide [Stengl 2007]; 6-amino-4-[2-(4-methoxyphenyl)ethyl]-1,7-dihydro-8H-imidazo[4,5-g]quinazolin-8-one [Stengl 2007]; 2,6-diamino-1,7-dihydro-8H-imidazo[4,5-g]quinazolin-8-one [Ritschel 2009a]; 2-amino-7-(dimethylamino)quinazolin-4(3H)-one [Ritschel 2009a]; 2-amino-7-[benzyl(methyl)amino]quinazolin-4(3H)-one [Ritschel 2009a]; 6-amino-1,7-dihydro-8H-imidazo[4,5-g]quinazolin-8-one [Ritschel 2009a]; 6-amino-2-(methylamino)-1,7-dihydro-8H-imidazo[4,5-g]quinazolin-8-one [Ritschel 2009a]; 6-amino-2-methyl-1,7-dihydro-8H-imidazo[4,5-g]quinazolin-8-one [Ritschel 2009a]; 6-amino-2-[(2-morpholin-4-ylethyl)amino]-1,7-dihydro-8H-imidazo[4,5-g]quinazolin-8-one [Ritschel 2009a]; 6-amino-2-[(2-phenylethyl)amino]-1,7-dihydro-8H-imidazo[4,5-g]quinazolin-8-one [Ritschel 2009a]; 6-amino-2-[(naphthalen-1-ylmethyl)amino]-1,7-dihydro-8H-imidazo[4,5-g]quinazolin-8-one [Ritschel 2009a]; 6-amino-2-[(thiophen-2-ylmethyl)amino]-1,7-dihydro-8H-imidazo[4,5-g]quinazolin-8-one [Ritschel 2009a]; 2-methylamino-lin-benzoguanine [Kohler 2009]
Inhibitors (-) in Zymomonas mobilis: 6-amino-2-(methylamino)-4-(2-[(1-naphthylmethyl)amino]ethyl)-1,7-dihydro-8Himidazo[4,5-g]quinazolin-8-one [Kohler 2009]; 6-amino-2-(methylamino)-4-(4-phenylbutyl)-1,7-dihydro-8H-imidazo-[4,5-g]quinazolin-8-one [Kohler 2009]; 6-amino-2-(methylamino)-4-[2-(methylamino)ethyl]-1,7-dihydro-8H-imidazo[4,5-g]quinazolin-8-one [Kohler 2009, Ritschel 2009b]; 6-amino-4-(2-aminoethyl)-2-(methylamino)-1,7-dihydro-8H-imidazo[4,5-g]quinazolin-8-one [Kohler 2009]; 6-amino-4-(2-hydroxyethyl)-2-(methylamino)-1,7-dihydro-8H-imidazo[4,5-g]quinazolin-8-one [Kohler 2009]; 6-amino-4-(2-[(cycloheptylmethyl)amino]ethyl)-2-(methylamino)-1,7-dihydro-8Himidazo[4,5-g]quinazolin-8-one [Kohler 2009]; 6-amino-4-(2-[(cyclohexylmethyl)amino]ethyl)-2-(methylamino)-1,7-dihydro-8H-imidazo[4,5-g]quinazolin-8-one [Kohler 2009]; 6-amino-4-(2-[(cyclopentylmethyl)amino]ethyl)-2-(methylamino)-1,7-dihydro-8Himidazo[4,5-g]quinazolin-8-one (strongest inhibitor) [Kohler 2009]; 6-amino-4-[2-(benzylamino)ethyl]-2-(methylamino)-1,7-dihydro-8H-imidazo[4,5-g]quinazolin-8-one [Kohler 2009]; benzimidazole-5-carboxylate [Kohler 2009]; methyl 1-[(dimethylamino)sulfonyl]-2-(methylamino)-5-nitro-1H-benz-imidazol-6-carboxylate [Kohler 2009]; methyl 5-amino-1-[(dimethylamino)sulfonyl]-2-(methylamino)-1H-benz-imidazol-6-carboxylate [Kohler 2009]; methyl 5-amino-1-[(dimethylamino)sulfonyl]-2-(methylamino)-4-(4-phenyl-1-butyn-1-yl)-1H-benzimidazole-6-carboxylate [Kohler 2009]; methyl 5-amino-1-[(dimethylamino)sulfonyl]-2-(methylamino)-4-(4-phenylbutyl)-1Hbenzimidazole-6-carboxylate [Kohler 2009]; methyl 5-amino-1-[(dimethylamino)sulfonyl]-2-(methylamino)-4-vinyl-1H-benzimidazole-6-carboxylate [Kohler 2009]; methyl 5-amino-1-[(dimethylamino)sulfonyl]-2-(methylamino)-4-[2-(methylamino)ethyl]-1H-benzimidazole-6-carboxylate [Kohler 2009]; methyl 5-amino-1-[(dimethylamino)sulfonyl]-2-(methylamino)-4-{2-[(1-naphthylmethyl)amino]ethyl}-1H-benzimidazole-6-carboxylate [Kohler 2009]; methyl 5-amino-1-[(dimethylamino)sulfonyl]-4-(2-hydroxyethyl)-2-(methylamino)-1H-benzimidazole-6-carboxylate [Kohler 2009]; methyl 5-amino-1-[(dimethylamino)sulfonyl]-4-iodo-2-(methylamino)-1H-benzimidazole-6-carboxylate [Kohler 2009]; methyl 5-amino-1-[(dimethylamino)sulfonyl]-4-[2-(1,3-dioxo-1,3-dihydro-2H-isoindol-2-yl)ethyl]-2-(methylamino)-1H-benzimidazole-6-carboxylate [Kohler 2009]; methyl 5-amino-4-(2-aminoethyl)-1-[(dimethylamino)sulfonyl]-2-(methylamino)-1H-benzimidazole-6-carboxylate [Kohler 2009]; methyl 5-amino-4-(2-[(cycloheptylmethyl)amino]ethyl)-1-[(dimethyl-amino)sulfonyl]-2-(methylamino)-1H-benzimidazole-6-carboxylate [Kohler 2009]
Inhibitors (-) in Zymomonas mobilis: methyl 5-amino-4-(2-[(cyclohexylmethyl)amino]ethyl)-1-[(dimethylamino)sulfonyl]-2-(methylamino)-1H-benzimidazole-6-carboxylate [Kohler 2009]; methyl 5-amino-4-(2-[(cyclopentylmethyl)amino]ethyl)-1-[(dimethylamino)sulfonyl]-2-(methylamino)-1H-benzimidazole-6-carboxylate [Kohler 2009]; methyl 5-amino-4-(2-[benzyl(methyl)amino]ethyl)-1-[(dimethylamino)sulfonyl]-2-(methylamino)-1H-benzimidazole-6-carboxylate [Kohler 2009]; methyl 5-amino-4-[2-(benzylamino)ethyl]-1-[(dimethylamino)sulfonyl]-2-(methylamino)-1H-benzimidazole-6-carboxylate [Kohler 2009]; methyl 5-amino-4-{2-[(cyclohexylcarbonyl)amino]ethyl}-1-[(dimethylamino)sulfonyl]-2-(methylamino)-1H-benzimidazole-6-carboxylate [Kohler 2009]; methyl 8-benzyl-3-[(dimethylamino)sulfonyl]-2-(methylamino)-3,6,7,8,9,10-hexahydroimidazo[4,5-g][1,3]benzodiazepine-5-carboxylate [Kohler 2009]; N-(2-[6-amino-2-(methylamino)-8-oxo-7,8-dihydro-1H-imidazo[4,5-g]quinazolin-4-yl]ethyl)cyclohexanecarboxamide [Kohler 2009]; 6-amino-2-(methylamino)-3-[(methylamino)methyl]-3,7-dihydro-8H-imidazo[4,5-g]quinazolin-8-one [Ritschel 2009b]; 6-amino-2-(methylamino)-3-[2-(methylamino)ethyl]-3,7-dihydro-8H-imidazo[4,5-g]quinazolin-8-one [Ritschel 2009b]; 6-amino-2-(methylamino)-4-[(methylamino)methyl]-1,7-dihydro-8H-imidazo[4,5-g]quinazolin-8-one [Ritschel 2009b]; 6-amino-2-[(3-piperidin-1-ylpropyl)amino]-1,7-dihydro-8H-imidazo[4,5-g]quinazolin-8-one (cannot modify the structure of the dimer interface, prevents the formation of the catalytically active Tgt:tRNA complex, and can disrupt the preformed complex) [Ritschel 2009c]; 6-amino-4-[2-(4-methoxyphenyl)ethyl]-1,7-dihydro-8H-imidazo[4,5-g]quinazolin-8-one (can modify the structure of the dimer interface, prevents the formation of the catalytically active Tgt:tRNA complex, and can disrupt the preformed complex) [Ritschel 2009c]; 6-amino-4-[2-(benzylamino)ethyl]-2-(methylamino)-1,7-dihydro-8H-imidazo[4,5-g]quinazolin-8-one (addresses a hydrophobic subpocket close to the dimer interface that may affect quarternary structure formation, prevents the formation of the catalytically active Tgt:tRNA complex, and can disrupt the preformed complex) [Ritschel 2009c]; 6-amino-4-[2-[(cyclohexylmethyl)amino]ethyl]-2-(methylamino)-1,7-dihydro-8H-imidazo[4,5-g]quinazolin-8-one (can modify the structure of the dimer interface, prevents the formation of the catalytically active Tgt:tRNA complex, and can disrupt the preformed complex) [Ritschel 2009c]; 6-amino-4-[2-[(cyclopentylmethyl)amino]ethyl]-2-(methylamino)-1,7-dihydro-8H-imidazo[4,5-g]quinazolin-8-one (addresses a hydrophobic subpocket close to the dimer interface that may affect quarternary structure formation, prevents the formation of the catalytically active Tgt:tRNA complex, and can disrupt the preformed complex) [Ritschel 2009c]
Inhibitors (-) in Zymomonas mobilis: 2,6-bis(methylamino)-1,4a,7,8a-tetrahydro-8H-imidazo[4,5-g]quinazolin-8-one [Barandun 2012]; 2-(methylamino)-1,4a,7,8a-tetrahydro-8H-imidazo[4,5-g]quinazolin-8-one [Barandun 2012]; 2-([2-(morpholin-4-yl)ethyl]amino)-1,4a,7,8a-tetrahydro-8H-imidazo[4,5-g]quinazolin-8-one [Barandun 2012]; 2-[(2-phenylethyl)amino]-1,4a,7,8a-tetrahydro-8H-imidazo[4,5-g]quinazolin-8-one [Barandun 2012]; 2-[(thiophen-2-ylmethyl)amino]-1,4a,7,8a-tetrahydro-8H-imidazo[4,5-g]quinazolin-8-one [Barandun 2012]; 4-(2-[(cyclohexylmethyl)amino]ethyl)2-(methylamino)-1,7-dihydro-8H-imidazo[4,5-g]quinazolin-8-one [Barandun 2012]; 4-(2-[(cyclopentylmethyl)amino]ethyl)-2-(methylamino)-1,7-dihydro-8H-imidazo[4,5-g]quinazolin-8-one [Barandun 2012]; 6-(ethylamino)-2-(methylamino)-1,4a,7,8a-tetrahydro-8H-imidazo[4,5-g]quinazolin-8-one [Barandun 2012]; 6-amino-2-(methylamino)-1,4a,7,8a-tetrahydro-8H-imidazo[4,5-g]quinazolin-8-one [Barandun 2012]; 6-amino-2-([2-(morpholin-4-yl)ethyl]amino)-1,4a,7,8a-tetrahydro-8H-imidazo[4,5-g]quinazolin-8-one [Barandun 2012]; 6-amino-2-[(2-phenylethyl)amino]-1,4a,7,8a-tetrahydro-8H-imidazo[4,5-g]quinazolin-8-one [Barandun 2012]; 6-amino-2-[(thiophen-2-ylmethyl)amino]-1,4a,7,8a-tetrahydro-8H-imidazo[4,5-g]quinazolin-8-one [Barandun 2012]; 6-amino-4-[2-[(cyclohexylmethyl)amino]ethyl]-2-(methylamino)-1,4a,7,8a-tetrahydro-8H-imidazo[4,5-g]quinazolin-8-one [Barandun 2012]; 6-amino-4-[2-[(cyclopentylmethyl)amino]ethyl]-2-(methylamino)-1,4a,7,8a-tetrahydro-8H-imidazo[4,5-g]quinazolin-8-one [Barandun 2012]
Ki in Zymomonas mobilis: 0.0006 mM for 2,6-diaminoquinazolin-4(3H)-one (37°C, pH 7.3) [Meyer 2006]; 0.001 mM for 6-amino-4-(2-phenylethyl)-1,7-dihydro-8H-imidazo[4,5-g]quinazolin-8-one (37°C, pH 7.3, Kic) [Meyer 2006]; 0.0017 mM for 2-aminoquinazolin-4(3H)-one (37°C, pH 7.3) [Meyer 2006]; 0.0022 mM for 2-aminopteridin-4(3H)-one (37°C, pH 7.3) [Meyer 2006]; 0.0028 mM for 4-(2-phenylethyl)-1,7-dihydro-8H-imidazo[4,5-g]quinazolin-8-one (37°C, pH 7.3) [Meyer 2006]; 0.0037 mM for 6-amino-4-[2-(methoxyphenyl)ethyl]-1,7-dihydro-8H-imidazo[4,5-g]quinazolin-8-one (37°C, pH 7.3, Kic) [Meyer 2006]; 0.0041 mM for 6-aminoimidazol[4,5-g]quinazolin-8(7H)-one (37°C, pH 7.3, Kic) [Meyer 2006]; 0.0069 mM for 6-amino-4-[2-(4-methylphenyl)ethyl]-1,7-dihydro-8H-imidazo[4,5-g]quinazolin-8-one (37°C, pH 7.3, Kic) [Meyer 2006]; 0.0073 mM for 6-amino-3-(2-phenylethyl)-3,7-dihydro-8H-imidazo[4,5-g]quinazolin-8-one (37°C, pH 7.3, Kic) [Meyer 2006]; 0.0079 mM for 6-aminoimidazol[4,5-g]quinazolin-8(7H)-one (37°C, pH7.3, Kiu) [Meyer 2006]; 0.015 mM for 6-amino-3-benzyl-3,7-dihydro-8H-imidazo[4,5-g]quinazolin-8-one (37°C, pH 7.3, Kic) [Meyer 2006]; 0.0191 mM for 2-amino-8-methylquinazolin-4(3H)-one (37°C, pH 7.3) [Meyer 2006]; 0.029 mM for 6-amino-4-phenyl-1,7-dihydro-8H-imidazo[4,5-g]quinazolin-8-one (37°C, pH 7.3, Kic) [Meyer 2006]; 0.0002 mM for 3,5-diaminophthalhydrazide [Stengl 2007]; 0.00048 mM for 4-aminophthalimide [Stengl 2007]; 0.001 mM for 2-amino-8-methylquinazolin-4(3H)-one (competitive inhibition, in 200 mM HEPES buffer (pH 7.3), 20 mM MgCl2) [Stengl 2007]; 0.0015 mM for 2,6-diaminoquinazolin-4(3H)-one (competitive inhibition, in 200 mM HEPES buffer (pH 7.3), 20 mM MgCl2) [Stengl 2007]; 0.0021 mM for 3,5-diaminophthalimide [Stengl 2007]; 0.0021 mM for 2-aminoquinazolin-4(3H)-one (competitive inhibition, in 200 mM HEPES buffer (pH 7.3), 20 mM MgCl2) [Stengl 2007]; 0.0026 mM for 2,6-diamino-8-(2-phenylethyl)quinazolin-4(3H)-one (competitive inhibition, in 200 mM HEPES buffer (pH 7.3), 20 mM MgCl2) [Stengl 2007]; 0.0037 mM for 6-amino-4-[2-(4-methoxyphenyl)ethyl]-1,7-dihydro-8H-imidazo[4,5-g]quinazolin-8-one (competitive inhibition, in 200 mM HEPES buffer (pH 7.3), 20 mM MgCl2) [Stengl 2007]; 0.0041 mM for (6-aminoimidazol[4,5-g]quinazolin-8(7H)-one) (competitive inhibition, in 200 mM HEPES buffer (pH 7.3), 20 mM MgCl2) [Stengl 2007]; 0.0069 mM for 6-amino-4-[2-(4-methylphenyl)ethyl]-1,7-dihydro-8H-imidazo[4,5-g]quinazolin-8-one (competitive inhibition, in 200 mM HEPES buffer (pH 7.3), 20 mM MgCl2) [Stengl 2007]
Ki in Zymomonas mobilis: 0.0073 mM for 6-amino-3-(2-phenylethyl)-3,7-dihydro-8H-imidazo[4,5-g]quinazolin-8-one (competitive inhibition, in 200 mM HEPES buffer (pH 7.3), 20 mM MgCl2) [Stengl 2007]; 0.0083 mM for 4-aminophthalhydrazide [Stengl 2007]; 0.015 mM for 6-amino-3-benzyl-3,7-dihydro-8H-imidazo[4,5-g]quinazolin-8-one (competitive inhibition, in 200 mM HEPES buffer (pH 7.3), 20 mM MgCl2) [Stengl 2007]; 0.029 mM for 6-amino-4-phenyl-1,7-dihydro-8H-imidazo[4,5-g]quinazolin-8-one (competitive inhibition, in 200 mM HEPES buffer (pH 7.3), 20 mM MgCl2) [Stengl 2007]; 0.038 mM for 5-amino-3-(1H-[1,2,4]triazole-3-yl-sulfanyl)-phthalhydrazide [Stengl 2007]; 0.05 mM for 6-amino-4-(2-phenylethyl)-1,7-dihydro-8H-imidazo[4,5-g]quinazolin-8-one (in 200 mM HEPES buffer (pH 7.3), 20 mM MgCl2) [Stengl 2007]; 3 mM for 2,3-Dihydroxybenzoic acid [Stengl 2007]; 0.000006 mM for 6-amino-2-[(2-morpholin-4-ylethyl)amino]-1,7-dihydro-8H-imidazo[4,5-g]quinazolin-8-one [Ritschel 2009a]; 0.00001 mM for 6-amino-2-[(2-phenylethyl)amino]-1,7-dihydro-8H-imidazo[4,5-g]quinazolin-8-one [Ritschel 2009a]; 0.000035 mM for 6-amino-2-[(thiophen-2-ylmethyl)amino]-1,7-dihydro-8H-imidazo[4,5-g]quinazolin-8-one [Ritschel 2009a]; 0.000055 mM for 6-amino-2-[(naphthalen-1-ylmethyl)amino]-1,7-dihydro-8H-imidazo[4,5-g]quinazolin-8-one [Ritschel 2009a]; 0.000058 mM for 6-amino-2-(methylamino)-1,7-dihydro-8H-imidazo[4,5-g]quinazolin-8-one [Ritschel 2009a]; 0.000077 mM for 2,6-diamino-1,7-dihydro-8H-imidazo[4,5-g]quinazolin-8-one [Ritschel 2009a]; 0.00076 mM for 6-amino-1,7-dihydro-8H-imidazo[4,5-g]quinazolin-8-one [Ritschel 2009a]; 0.0015 mM for 6-amino-2-methyl-1,7-dihydro-8H-imidazo[4,5-g]quinazolin-8-one [Ritschel 2009a]; 0.0031 mM for 2-amino-7-(dimethylamino)quinazolin-4(3H)-one [Ritschel 2009a]; 0.0041 mM for 2-amino-7-[benzyl(methyl)amino]quinazolin-4(3H)-one [Ritschel 2009a]; 0.000002 mM for 6-amino-4-(2-[(cyclopentylmethyl)amino]ethyl)-2-(methylamino)-1,7-dihydro-8Himidazo[4,5-g]quinazolin-8-one (at 37°C, pH 7.3, in 200 mM HEPES buffer, 20 mM MgCl2, 2.95 mM Tween 20 containing both substrates) [Kohler 2009]; 0.0000025 mM for 6-amino-4-(2-[(cycloheptylmethyl)amino]ethyl)-2-(methylamino)-1,7-dihydro-8Himidazo[4,5-g]quinazolin-8-one (at 37°C, pH 7.3, in 200 mM HEPES buffer, 20 mM MgCl2, 2.95 mM Tween 20 containing both substrates) [Kohler 2009]; 0.000004 mM for 6-amino-4-(2-[(cyclohexylmethyl)amino]ethyl)-2-(methylamino)-1,7-dihydro-8H-imidazo[4,5-g]quinazolin-8-one (at 37°C, pH 7.3, in 200 mM HEPES buffer, 20 mM MgCl2, 2.95 mM Tween 20 containing both substrates) [Kohler 2009]
Ki in Zymomonas mobilis: 0.000025 mM for 6-amino-4-[2-(benzylamino)ethyl]-2-(methylamino)-1,7-dihydro-8H-imidazo[4,5-g]quinazolin-8-one (at 37°C, pH 7.3, in 200 mM HEPES buffer, 20 mM MgCl2, 2.95 mM Tween 20 containing both substrates) [Kohler 2009]; 0.000026 mM for 6-amino-2-(methylamino)-4-[2-(methylamino)ethyl]-1,7-dihydro-8H-imidazo[4,5-g]quinazolin-8-one (at 37°C, pH 7.3, in 200 mM HEPES buffer, 20 mM MgCl2, 2.95 mM Tween 20 containing both substrates) [Kohler 2009]; 0.000055 mM for 6-amino-4-(2-aminoethyl)-2-(methylamino)-1,7-dihydro-8H-imidazo[4,5-g]quinazolin-8-one (at 37°C, pH 7.3, in 200 mM HEPES buffer, 20 mM MgCl2, 2.95 mM Tween 20 containing both substrates) [Kohler 2009]; 0.000058 mM for 2-methylamino-lin-benzoguanine (at 37°C, pH 7.3, in 200 mM HEPES buffer, 20 mM MgCl2, 2.95 mM Tween 20 containing both substrates) [Kohler 2009]; 0.000097 mM for 6-amino-4-(2-hydroxyethyl)-2-(methylamino)-1,7-dihydro-8H-imidazo[4,5-g]quinazolin-8-one (at 37°C, pH 7.3, in 200 mM HEPES buffer, 20 mM MgCl2, 2.95 mM Tween 20 containing both substrates) [Kohler 2009]; 0.000105 mM for 6-amino-2-(methylamino)-4-(2-[(1-naphthylmethyl)amino]ethyl)-1,7-dihydro-8Himidazo[4,5-g]quinazolin-8-one (at 37°C, pH 7.3, in 200 mM HEPES buffer, 20 mM MgCl2, 2.95 mM Tween 20 containing both substrates) [Kohler 2009]; 0.000235 mM for 6-amino-2-(methylamino)-4-(4-phenylbutyl)-1,7-dihydro-8H-imidazo-[4,5-g]quinazolin-8-one (at 37°C, pH 7.3, in 200 mM HEPES buffer, 20 mM MgCl2, 2.95 mM Tween 20 containing both substrates) [Kohler 2009]; 0.0014 mM for N-(2-[6-amino-2-(methylamino)-8-oxo-7,8-dihydro-1H-imidazo[4,5-g]quinazolin-4-yl]ethyl)cyclohexanecarboxamide (at 37°C, pH 7.3, in 200 mM HEPES buffer, 20 mM MgCl2, 2.95 mM Tween 20 containing both substrates) [Kohler 2009]; 0.000002 mM for 6-amino-4-[2-[(cyclopentylmethyl)amino]ethyl]-2-(methylamino)-1,4a,7,8a-tetrahydro-8H-imidazo[4,5-g]quinazolin-8-one (pH 7.3, 37°C) [Barandun 2012]; 0.000004 mM for 6-amino-4-[2-[(cyclohexylmethyl)amino]ethyl]-2-(methylamino)-1,4a,7,8a-tetrahydro-8H-imidazo[4,5-g]quinazolin-8-one (pH 7.3, 37°C) [Barandun 2012]; 0.000006 mM for 6-amino-2-([2-(morpholin-4-yl)ethyl]amino)-1,4a,7,8a-tetrahydro-8H-imidazo[4,5-g]quinazolin-8-one (pH 7.3, 37°C) [Barandun 2012]; 0.00001 mM for 6-amino-2-[(2-phenylethyl)amino]-1,4a,7,8a-tetrahydro-8H-imidazo[4,5-g]quinazolin-8-one (pH 7.3, 37°C) [Barandun 2012]; 0.000035 mM for 6-amino-2-[(thiophen-2-ylmethyl)amino]-1,4a,7,8a-tetrahydro-8H-imidazo[4,5-g]quinazolin-8-one (pH 7.3, 37°C) [Barandun 2012]
Ki in Zymomonas mobilis: 0.000058 mM for 6-amino-2-(methylamino)-1,4a,7,8a-tetrahydro-8H-imidazo[4,5-g]quinazolin-8-one (pH 7.3, 37°C) [Barandun 2012]; 0.00074 mM for 4-(2-[(cyclopentylmethyl)amino]ethyl)-2-(methylamino)-1,7-dihydro-8H-imidazo[4,5-g]quinazolin-8-one (pH 7.3, 37°C) [Barandun 2012]; 0.0011 mM for 4-(2-[(cyclohexylmethyl)amino]ethyl)2-(methylamino)-1,7-dihydro-8H-imidazo[4,5-g]quinazolin-8-one (pH 7.3, 37°C) [Barandun 2012]; 0.0029 mM for 2-[(thiophen-2-ylmethyl)amino]-1,4a,7,8a-tetrahydro-8H-imidazo[4,5-g]quinazolin-8-one (pH 7.3, 37°C) [Barandun 2012]; 0.0037 mM for 2-[(2-phenylethyl)amino]-1,4a,7,8a-tetrahydro-8H-imidazo[4,5-g]quinazolin-8-one (pH 7.3, 37°C) [Barandun 2012]; 0.0041 mM for 2-([2-(morpholin-4-yl)ethyl]amino)-1,4a,7,8a-tetrahydro-8H-imidazo[4,5-g]quinazolin-8-one (pH 7.3, 37°C) [Barandun 2012]; 0.0065 mM for 2-(methylamino)-1,4a,7,8a-tetrahydro-8H-imidazo[4,5-g]quinazolin-8-one (pH 7.3, 37°C) [Barandun 2012]; 0.02805 mM for 2,6-bis(methylamino)-1,4a,7,8a-tetrahydro-8H-imidazo[4,5-g]quinazolin-8-one (pH 7.3, 37°C) [Barandun 2012]; 0.04083 mM for 6-(ethylamino)-2-(methylamino)-1,4a,7,8a-tetrahydro-8H-imidazo[4,5-g]quinazolin-8-one (pH 7.3, 37°C) [Barandun 2012]
KM in Zymomonas mobilis: 0.0005 mM for pre-queuine 0 (mutant enzyme E235Q, Km less than 0.0005 mM, in 200 mM HEPES, pH 7.3, 20 mM MgCl2) [Tidten 2007]; 0.0007 mM for pre-queuine 1 (wild type enzyme, in 200 mM HEPES, pH 7.3, 20 mM MgCl2) [Tidten 2007]; 0.0009 mM for tRNA guanine (wild type enzyme, in 200 mM HEPES, pH 7.3, 20 mM MgCl2) [Tidten 2007]; 0.0009 mM for pre-queuine 0 (wild type enzyme, in 200 mM HEPES, pH 7.3, 20 mM MgCl2) [Tidten 2007]; 0.001 mM for tRNA guanine (mutant enzyme E235Q, in 200 mM HEPES, pH 7.3, 20 mM MgCl2) [Tidten 2007]; 0.0012 mM for guanine (wild type enzyme, in 200 mM HEPES, pH 7.3, 20 mM MgCl2) [Tidten 2007]; 0.0033 mM for guanine (mutant enzyme E235Q, in 200 mM HEPES, pH 7.3, 20 mM MgCl2) [Tidten 2007]; 0.032 mM for pre-queuine 1 (mutant enzyme E235Q, in 200 mM HEPES, pH 7.3, 20 mM MgCl2) [Tidten 2007]; 0.00036 mM for [tRNA]-guanine (mutant Y106F) [Ritschel 2009b]; 0.00038 mM for guanine (wild-type) [Ritschel 2009b]; 0.001 mM for [tRNA]-guanine (wild-type) [Ritschel 2009b]; 0.0013 mM for guanine (mutant Y106F) [Ritschel 2009b]; 0.00098 mM for [tRNATyr]7-aminomethyl-7-carbaguanine (mutant K52M) [Ritschel 2009c]; 0.00158 mM for [tRNATyr]7-aminomethyl-7-carbaguanine (mutant Y330F) [Ritschel 2009c]; 0.00217 mM for [tRNATyr]7-aminomethyl-7-carbaguanine (wild-type) [Ritschel 2009c]
kcat in Zymomonas mobilis: 0.0006 s-1 for pre-queuine 0 (mutant enzyme E235Q, Km less than 0.0005 mM) [Tidten 2007]; 0.012 s-1 for pre-queuine 0 (wild type enzyme) [Tidten 2007]; 0.054 s-1 for tRNA guanine (wild type enzyme) [Tidten 2007]; 0.056 s-1 for guanine (wild type enzyme) [Tidten 2007]; 0.07 s-1 for tRNA guanine (mutant enzyme E235Q) [Tidten 2007]; 0.076 s-1 for guanine (mutant enzyme E235Q) [Tidten 2007]; 0.1 s-1 for pre-queuine 1 (mutant enzyme E235Q) [Tidten 2007]; 0.102 s-1 for pre-queuine 1 (wild type enzyme) [Tidten 2007]; 0.004 s-1 for guanine (mutant Y106F) [Ritschel 2009b]; 0.005 s-1 for [tRNA]-guanine (mutant Y106F) [Ritschel 2009b]; 0.011 s-1 for guanine (wild-type) [Ritschel 2009b]; 0.014 s-1 for [tRNA]-guanine (wild-type) [Ritschel 2009b]; 0.00023 s-1 for [tRNATyr]7-aminomethyl-7-carbaguanine (mutant K52M) [Ritschel 2009c]; 0.00095 s-1 for [tRNATyr]7-aminomethyl-7-carbaguanine (mutant Y330F) [Ritschel 2009c]; 0.011 s-1 for [tRNATyr]7-aminomethyl-7-carbaguanine (wild-type) [Ritschel 2009c]
kcat/KM in Zymomonas mobilis: 3.4 mM-1 s-1 for guanine (mutant Y106F) [Ritschel 2009b]; 13.3 mM-1 s-1 for [tRNA]-guanine (mutant Y106F) [Ritschel 2009b]; 13.9 mM-1 s-1 for [tRNA]-guanine (wild-type) [Ritschel 2009b]; 28.9 mM-1 s-1 for guanine (wild-type) [Ritschel 2009b]
Variants in Zymomonas mobilis: E235Q (the mutation has no significant influence on kcat, but Km for preQ1 is drastically increased, while Km for preQ0 seems to be decreased) [Tidten 2007]; Y106F (crystallises similarly to the wild-type) [Ritschel 2009b]; K52M (reduced turnover value. At a concentration of protein of 0.01 mM appears almost exclusively as a homodimer as the wild-type, when the concentration of protein is lowered to a minimal value of 0.001 mM, a substantial proportion of monomer becomes evident) [Ritschel 2009c]; Y330F (reduced turnover value. At a concentration of protein of 0.01 mM reveals a significant amount of monomer, when the concentration of protein is lowered to a minimal value of 0.001 mM, a substantial proportion of monomer becomes evident) [Ritschel 2009c]
Subunits in Zymomonas mobilis: dimer (x-ray crystallography) [Stengl 2007]; homodimer (noncovalent mass spectrometry, Tgt in solution) [Ritschel 2009c]
Molecular weight in Zymomonas mobilis: 85600 Da (expected for a Tgt dimer containing one structural Zn2+ per subunit) [Ritschel 2009c]; 85610 Da (Tgt, noncovalent mass spectrometry) [Ritschel 2009c]; 113100 Da (Tgt:tRNA complex, noncovalent mass spectrometry) [Ritschel 2009c]
Crystal structure in Zymomonas mobilis: enzyme-inhibitor complexes with 3,5-diaminophthalhydrazide, 4-aminophthalhydrazide, 5-aminonaphthalene-2,3-hydrazide, 5-amino-3-(1H-[1,2,4]triazole-3-yl-sulfanyl)-phthalhydrazide, 5-amino-3-(5-amino-1H-[1,2,4]triazol-3-yl-sulfanyl)-phthalhydrazide. 1.95 A crystal structure of 4-aminophthalhydrazide in complex with the enzyme [Stengl 2007]; in complex with linbenzoguanine (6-aminoimidazol[4,5-g]quinazolin-8(7H)-one), hanging drop vapour diffusion method, in with 100 mM MES buffer (pH 5.5), 1 mM dithiothreitol, 8% (w/v) PEG 8000, 10% DMSO, at 20°C [Stengl 2007]; in complex with guanine, pre-queuine 0, and pre-queuine 1, hanging drop vapour diffusion method, in 100 mM MES, pH 5.5, 1 mM dithiothreitol, 13% (w/v) PEG 8000, 10% (v/v) dimethyl sulfoxide [Tidten 2007]; 2-aminolin-benzoguanine inhibitors in complex with TGT, by hanging-drop, vapor diffusion method at 0°C and macro-seeding, to 1.28-1.78 A resolution, crystals belong to space group C2. The 2-amino-lin-benzoguanines are protonated upon binding to TGT. At pH 5.5, Asp102 is rotated to 75% into the guanine binding pocket whereas at pH 8.5 the same residue is oriented to 100% out of the pocket. Pronounced disorder of the attached side chains addressing the ribose 33 binding pocket [Ritschel 2009a]; TGT in complex with 6-amino-4-{2-[(cyclohexylmethyl)amino]ethyl}-2-(methylamino)-1,7-dihydro-8H-imidazo[4,5-g]quinazolin-8-one, residues Val45 and Leu68 form a hydrophobic surface that hosts the cyclohexane ring [Kohler 2009]; wild-type at pH 5.5 to 1.9 A resolution and in complex with pre-queuine 0 to 1.7 A resolution (both crystals belong to space group C2), and in complex with its natural substrate pre-queuine 1 to 2.4 A resolution (crystal belongs to space group C2221). Mutant Y106F alone to 1.95 A resolution and in complex with pre-queuine 1 to 1.9 A resolution (both crystals belong to space group C2). By macroseeding and the hanging-drop method [Ritschel 2009b]; mutant K52M, by hanging-drop, vapor-diffusion method and followed by macroseeding, at a resolution of 2.0 A, forms crystals under the same conditions as wild-type, while all attempts to obtain diffracting crystals from mutant Y330F are unsuccessful. Compared to wild-type, crystals of mutant K52M are very fragile and show only a limited diffraction quality [Ritschel 2009c]
Cloning in Zymomonas mobilis: mutant expressed in Escherichia coli BL21(DE3) pLysS cells [Tidten 2007]; expressed in Escherichia coli [Ritschel 2009a]; mutants introduced into plasmid pET9d-ZM4 and transformed into Escherichia coli BL21(DE3) GOLD cells [Ritschel 2009c]
Application in Zymomonas mobilis: medicine (the enzyme is a target for the design of potent drugs against Shigellosis) [Stengl 2007]

Enzyme: EC 2.4.2.29: tRNA-guanosine34 transglycosylase.
Class: Transferases > Glycosyltransferases > Pentosyltransferases
Synonyms: ArcTGT, guanine insertion enzyme, guanine, queuine-tRNA transglycosylase, Q-insertase, QTRT1, QTRTD1, QueTGT, queuine insertase, queuine tRNA ribosyltransferase, queuine tRNA-ribosyltransferase, queuine tRNA-ribosyltransferase 1, queuine tRNA-ribosyltransferase domain-containing 1, ribosyltransferase, queuine transfer ribonucleate, TGT, transfer ribonucleate glycosyltransferase, tRNA guanine transglycosidase, tRNA guanine transglycosylase, tRNA transglycosylase, tRNA-guanine 34 transglycosylase, tRNA-guanine transglycosidase, tRNA-guanine transglycosylase, tRNA-guanine transglycosylases, tRNA–guanine transglycosylase, virulence-associated protein VACC
MetaCyc pathways: queuosine biosynthesis I (de novo); queuosine biosynthesis III (queuosine salvage)
Protein in Zymomonas mobilis: studied in [Romier 1996, Meyer 2006]; tgt (P28720) [Stengl 2005, Stengl 2007, Tidten 2007, Ritschel 2009a, Kohler 2009, Ritschel 2009b, Ritschel 2009c, Barandun 2012]
Names used in Zymomonas mobilis: QueTGT [Stengl 2005, Stengl 2007]; TGT [Stengl 2007, Tidten 2007, Ritschel 2009a, Kohler 2009, Ritschel 2009b, Ritschel 2009c, Barandun 2012]; tRNA-guanine transglycosylase [Ritschel 2009a, Kohler 2009, Ritschel 2009b, Ritschel 2009c]; tRNAguanine transglycosylase [Barandun 2012]

References:
[Romier 1996] Romier, C.; Reuter, K.; Suck, D.; Ficner, R. Crystal structure of tRNA-guanine transglycosylase: RNA modification by base exchange (1996), EMBO J., 15, 2850-2857.
[Stengl 2005] Stengl, B.; Reuter, K.; Klebe, G. Mechanism and substrate specificity of tRNA-guanine transglycosylases (TGTs): tRNA-modifying enzymes from the three different kingdoms of life share a common catalytic mechanism (2005), Chembiochem, 6, 1926-1939.
[Meyer 2006] Meyer, E.A.; Donati, N.; Guillot, M.; Schweizer, W.B.; Diederich, F.; Stengl, B.; Brenk, R.; Reuter, K.; Klebe, G. Synthesis, biological evaluation, and crystallographic studies of extended guanine-based (lin-benzoguanine) inhibitors for tRNA-guanine transglycosylase (TGT) (2006), Helv. Chim. Acta, 89, 573-597.
[Stengl 2007] Stengl, B.; Meyer, E.A.; Heine, A.; Brenk, R.; Diederich, F.; Klebe, G. Crystal structures of tRNA-guanine transglycosylase (TGT) in complex with novel and potent inhibitors unravel pronounced induced-fit adaptations and suggest dimer formation upon substrate binding (2007), J. Mol. Biol., 370, 492-511.
[Tidten 2007] Tidten, N.; Stengl, B.; Heine, A.; Garcia, G.A.; Klebe, G.; Reuter, K. Glutamate versus glutamine exchange swaps substrate selectivity in tRNA-guanine transglycosylase: insight into the regulation of substrate selectivity by kinetic and crystallographic studies (2007), J. Mol. Biol., 374, 764-776.
[Ritschel 2009a] Ritschel, T.; Hoertner, S.; Heine, A.; Diederich, F.; Klebe, G. Crystal structure analysis and in silico pKa calculations suggest strong pKa shifts of ligands as driving force for high-affinity binding to TGT (2009), ChemBioChem, 10, 716-727.
[Kohler 2009] Kohler, P.C.; Ritschel, T.; Schweizer, W.B.; Klebe, G.; Diederich, F. High-affinity inhibitors of tRNA-guanine transglycosylase replacing the function of a structural water cluster (2009), Chemistry, 15, 10809-10817.
[Ritschel 2009b] Ritschel, T.; Kohler, P.C.; Neudert, G.; Heine, A.; Diederich, F.; Klebe, G. How to replace the residual solvation shell of polar active site residues to achieve nanomolar inhibition of tRNA-guanine transglycosylase (2009), ChemMedChem, 4, 2012-2023.
[Ritschel 2009c] Ritschel, T.; Atmanene, C.; Reuter, K.; Van Dorsselaer, A.; Sanglier-Cianferani, S.; Klebe, G. An integrative approach combining noncovalent mass spectrometry, enzyme kinetics and X-ray crystallography to decipher Tgt protein-protein and protein-RNA interaction (2009), J. Mol. Biol., 393, 833-847.
[Barandun 2012] Barandun, L.J.; Immekus, F.; Kohler, P.C.; Tonazzi, S.; Wagner, B.; Wendelspiess, S.; Ritschel, T.; Heine, A.; Kansy, M.; Klebe, G.; Diederich, F. From lin-benzoguanines to lin-benzohypoxanthines as ligands for Zymomonas mobilis tRNA-guanine transglycosylase: replacement of protein-ligand hydrogen bonding by importing water clusters (2012), Chemistry, 18, 9246-9257.